A human gene variant entry

Variations
- mutations; OmimVar: 600814

Networks
- Double-strand break repair (nt06506)

Diseases
- Ataxia-telangiectasia-like syndrome (H02014)

Name of this variant: MRE11 mutation
KEGG variant 4361v1, Homo sapiens
Type: Loss of function
Gene: MRE11  MRE11 double strand break repair nuclease

References
- Stewart GS et al. The DNA double-strand break repair gene hMRE11 is mutated in individuals with an ataxia-telangiectasia-like disorder. Cell 99:577-87 (1999) doi:10.1016/S0092-8674(00)81547-0
- Wang Z et al. MRE11 UFMylation promotes ATM activation. Nucleic Acids Res 47:4124-4135 (2019) doi:10.1093/nar/gkz110
